CUL4A (cullin 4A)
Signalling relations curated in SPIKE. Organism: Homo sapiens.

- Member of: DDB1-2-CUL4A (complex); DDB1-CUL4A (complex); CDT2-CUL4A (complex); Cullins (family); CSA-DDB1-CUL4A  (complex)
- Upstream: NEDD8 inhibits (-) the regulation of CUL4A by CAND1 by neddylation, acting on CUL4A [Hannah 2009, PMID 19231300]
- Upstream: DTL activates (+) the regulation of CDKN1A by DDB1-CUL4A by physical interaction, acting on CUL4A [Hannah 2009, PMID 19231300]
- Upstream: DTL activates (+) the regulation of CDT1 by DDB1-CUL4A by physical interaction, acting on CUL4A [Jin 2006, PMID 16949367]
- Upstream: CAND1 inhibits (-) CUL4A by physical interaction [Hannah 2009, PMID 19231300]
- Interacts with: RNF7 (IP) [PMID 16189514]; RBX1 (IP) [PMID 16189514]; CAND1 (Y2H) [PMID 17145710]; RBBP5 (Y2H) [PMID 17145710]; DDB2 (Y2H) [PMID 15882621, 17145710]; DDB1 (Y2H) [PMID 17145710]; WDR5 (Y2H) [PMID 17145710]; TSC22D1 (Y2H) [PMID 17145710]; EED (Y2H) [PMID 17145710]; PHLDA3 (Y2H) [PMID 17145710]; CUL4B (Y2H) [PMID 17145710]; DDA1 [PMID 16949367, 16964240]; GSTK1 (Y2H) [PMID 17145710]